Synthesis: reactions of human microbiome metabolites

Source: MiMeDB, the Microbial Metabolites Database

Reactions (main precursor => main product)
Isochorismate => 2,3-Dihydro-2,3-dihydroxybenzoic acid; enzyme: Enterobactin synthase component B; found in 1 microbe, among them Escherichia coli; source PathBank
Hydrogen Ion => Carbon dioxide; enzyme: 3-oxoacyl-[acyl-carrier-protein] synthase 1; found in 1 microbe, among them Escherichia coli; source PathBank
L-Alanine => (S)-8-amino-7-oxononanoic acid; enzyme: 8-amino-7-oxononanoate synthase; found in 1 microbe, among them Escherichia coli; source PathBank
7,8-Diaminononanoate => Dethiobiotin; enzyme: ATP-dependent dethiobiotin synthetase BioD 1; found in 1 microbe, among them Escherichia coli; source PathBank
S-Adenosylmethionine => Biotin; enzyme: Biotin synthase; found in 1 microbe, among them Escherichia coli; source PathBank
L-Aspartate-semialdehyde => (2S,4S)-4-Hydroxy-2,3,4,5-tetrahydrodipicolinate; enzyme: 4-hydroxy-tetrahydrodipicolinate synthase; found in 1 microbe, among them Escherichia coli; source PathBank
Dihydrofolic acid => 5,10-Methylene-THF; enzyme: Thymidylate synthase; found in 1 microbe, among them Escherichia coli; source PathBank
Homocysteine => L-Methionine; enzyme: Methionine synthase; found in 1 microbe, among them Escherichia coli; source PathBank
Tetrahydrofolic acid => N10-Formyl-THF; enzyme: Bifunctional purine biosynthesis protein PurH; found in 1 microbe, among them Escherichia coli; source PathBank
Oxalacetic acid => Citric acid; enzyme: Citrate synthase; found in 1 microbe, among them Escherichia coli; source PathBank
Phosphoenolpyruvic acid => Pyruvic acid; enzyme: Phosphoenolpyruvate synthase; found in 1 microbe, among them Escherichia coli; source PathBank
L-Aspartic acid => L-Glutamic acid; enzyme: Asparagine synthetase B [glutamine-hydrolyzing]; found in 1 microbe, among them Escherichia coli; source PathBank
L-Aspartic acid => Guanosine diphosphate; enzyme: Adenylosuccinate synthetase; found in 1 microbe, among them Escherichia coli; source PathBank
L-Aspartic acid => Argininosuccinic acid; enzyme: Argininosuccinate synthase; found in 1 microbe, among them Escherichia coli; source PathBank
L-Glutamic acid => L-Glutamine; enzyme: Glutamine synthetase; found in 1 microbe, among them Escherichia coli; source PathBank
Oxoglutaric acid => L-Glutamic acid; enzyme: Glutamate synthase [NADPH] large chain; found in 1 microbe, among them Escherichia coli; source PathBank
Hydrogen carbonate => L-Glutamic acid; enzyme: Carbamoyl-phosphate synthase large chain; found in 1 microbe, among them Escherichia coli; source PathBank
L-Glutamic acid => gamma-Glutamyl-L-putrescine; enzyme: Gamma-glutamylputrescine synthetase PuuA; found in 1 microbe, among them Escherichia coli; source PathBank
Hydrogen Ion => Carbon dioxide; enzyme: 3-oxoacyl-[acyl-carrier-protein] synthase 2; found in 1 microbe, among them Escherichia coli; source PathBank
Hydrogen Ion => Carbon dioxide; enzyme: 3-oxoacyl-[acyl-carrier-protein] synthase 3; found in 1 microbe, among them Escherichia coli; source PathBank
Hydrogen Ion => NAD; enzyme: 3-oxoacyl-[acyl-carrier-protein] synthase 1; found in 1 microbe, among them Escherichia coli; source PathBank
Hydrogen sulfide => Acetic acid; enzyme: Cysteine synthase A; found in 1 microbe, among them Escherichia coli; source PathBank
Phosphoribosyl-ATP => Phosphoribosyl-AMP; enzyme: Histidine biosynthesis bifunctional protein HisIE; found in 1 microbe, among them Escherichia coli; source PathBank
Phosphoribosyl-AMP => AICAR; enzyme: Histidine biosynthesis bifunctional protein HisIE; found in 1 microbe, among them Escherichia coli; source PathBank
L-Glutamine => L-Glutamic acid; enzyme: Imidazole glycerol phosphate synthase subunit HisH; found in 1 microbe, among them Escherichia coli; source PathBank
D-Erythro-imidazole-glycerol-phosphate => Imidazole acetol-phosphate; enzyme: Histidine biosynthesis bifunctional protein HisB; found in 1 microbe, among them Escherichia coli; source PathBank
L-histidinol-phosphate => L-Histidinol; enzyme: Histidine biosynthesis bifunctional protein HisB; found in 1 microbe, among them Escherichia coli; source PathBank
3-Methyl-2-oxovaleric acid => 2-Isopropylmalic acid; enzyme: 2-isopropylmalate synthase; found in 1 microbe, among them Escherichia coli; source PathBank
Pyruvic acid => (S)-2-Acetolactate; enzyme: Acetolactate synthase isozyme 3 large subunit; found in 1 microbe, among them Escherichia coli; source PathBank
Pyruvic acid => (S)-2-Acetolactate; enzyme: Acetolactate synthase isozyme 1 large subunit; found in 1 microbe, among them Escherichia coli; source PathBank
L-Cysteine => Succinic acid; enzyme: Cystathionine gamma-synthase; found in 1 microbe, among them Escherichia coli; source PathBank
L-Glutamine => L-Glutamic acid; enzyme: Anthranilate synthase component 1; found in 1 microbe, among them Escherichia coli; source PathBank
N-(5-phosphoribosyl)-anthranilate => 1-(o-carboxyphenylamino)-1'-deoxyribulose 5'-phosphate; enzyme: Tryptophan biosynthesis protein TrpCF; found in 1 microbe, among them Escherichia coli; source PathBank
1-(o-carboxyphenylamino)-1'-deoxyribulose 5'-phosphate => (1S,2R)-1-C-(indol-3-yl)glycerol 3-phosphate; enzyme: Tryptophan biosynthesis protein TrpCF; found in 1 microbe, among them Escherichia coli; source PathBank
(1S,2R)-1-C-(indol-3-yl)glycerol 3-phosphate => Indole; enzyme: Tryptophan synthase alpha chain; found in 1 microbe, among them Escherichia coli; source PathBank
L-Serine => L-Tryptophan; enzyme: Tryptophan synthase beta chain; found in 1 microbe, among them Escherichia coli; source PathBank
3-deoxy-D-arabino-heptulosonate-7-phosphate => 3-Dehydroquinate; enzyme: 3-dehydroquinate synthase; found in 1 microbe, among them Escherichia coli; source PathBank
Phosphoenolpyruvic acid => 5-enolpyruvyl-shikimate 3-phosphate; enzyme: 3-phosphoshikimate 1-carboxyvinyltransferase; found in 1 microbe, among them Escherichia coli; source PathBank
5-enolpyruvyl-shikimate 3-phosphate => Chorismate; enzyme: Chorismate synthase; found in 1 microbe, among them Escherichia coli; source PathBank
O-Phosphohomoserine => L-Threonine; enzyme: Threonine synthase; found in 1 microbe, among them Escherichia coli; source PathBank
2-Ketobutyric acid => 2-Aceto-2-hydroxy-butyrate; enzyme: Acetolactate synthase isozyme 2 large subunit; found in 1 microbe, among them Escherichia coli; source PathBank
GDP-4-Dehydro-6-deoxy-D-mannose => GDP-L-Fucose; enzyme: GDP-L-fucose synthase; found in 1 microbe, among them Escherichia coli; source PathBank
Glyoxylic acid => Malic acid; enzyme: Malate synthase G; found in 1 microbe, among them Escherichia coli; source PathBank
beta-Alanine => Pantothenic acid; enzyme: Pantothenate synthetase; found in 1 microbe, among them Escherichia coli; source PathBank
L-Cysteine => Cytidine monophosphate; enzyme: Coenzyme A biosynthesis bifunctional protein CoaBC; found in 1 microbe, among them Escherichia coli; source PathBank
4-Phosphopantothenoylcysteine => 4'-phosphopantetheine; enzyme: Coenzyme A biosynthesis bifunctional protein CoaBC; found in 1 microbe, among them Escherichia coli; source PathBank
Iminoaspartic acid => Quinolinic acid; enzyme: Quinolinate synthase; found in 1 microbe, among them Escherichia coli; source PathBank
L-Glutamine => L-Glutamic acid; enzyme: NH(3)-dependent NAD(+) synthetase; found in 1 microbe, among them Escherichia coli; source PathBank
Nicotinic acid adenine dinucleotide => Hydrogen Ion; enzyme: NH(3)-dependent NAD(+) synthetase; found in 1 microbe, among them Escherichia coli; source PathBank
Nicotinamide riboside => NMN; enzyme: Trifunctional NAD biosynthesis/regulator protein NadR; found in 1 microbe, among them Escherichia coli; source PathBank
NMN => NAD; enzyme: Trifunctional NAD biosynthesis/regulator protein NadR; found in 1 microbe, among them Escherichia coli; source PathBank
UDP-2-N,3-O-bis[(3R)-3-hydroxytetradecanoyl]-α-D-glucosamine => Uridine 5'-diphosphate; enzyme: Lipid-A-disaccharide synthase; found in 1 microbe, among them Escherichia coli; source PathBank
a-Kdo-(2->4)-a-Kdo-(2->6)-lipid IVA => Lauroyl-KDO2-lipid IV(A); enzyme: Lipid A biosynthesis lauroyltransferase; found in 1 microbe, among them Escherichia coli; source PathBank
Lauroyl-KDO2-lipid IV(A) => (KDO)2-lipid A; enzyme: Lipid A biosynthesis myristoyltransferase; found in 1 microbe, among them Escherichia coli; source PathBank
(heptosyl)2-Kdo2-lipid A => Uridine 5'-diphosphate; enzyme: Lipopolysaccharide core biosynthesis protein rfaG; found in 1 microbe, among them Escherichia coli; source PathBank
Glycine => Glutathione; enzyme: Glutathione synthetase; found in 1 microbe, among them Escherichia coli; source PathBank
L-Methionine => S-Adenosylmethionine; enzyme: S-adenosylmethionine synthase; found in 1 microbe, among them Escherichia coli; source PathBank
Oxalacetic acid => Citric acid; enzyme: Citrate synthase 3, mitochondrial; found in 1 microbe, among them Saccharomyces cerevisiae; source PathBank
Phosphoenolpyruvic acid => UDP-N-acetyl-α-D-glucosamine-enolpyruvate; enzyme: UDP-N-acetylglucosamine 1-carboxyvinyltransferase; found in 1 microbe, among them Escherichia coli; source PathBank
1-Deoxy-D-xylulose 5-phosphate => Pyridoxine 5'-phosphate; enzyme: Pyridoxine 5'-phosphate synthase; found in 1 microbe, among them Escherichia coli; source PathBank
D-Glyceraldehyde 3-phosphate => 1-Deoxy-D-xylulose 5-phosphate; enzyme: 1-deoxy-D-xylulose-5-phosphate synthase; found in 1 microbe, among them Escherichia coli; source PathBank
2-((2R,5Z)-2-Carboxy-4-methylthiazol-5(2H)-ylidene)ethyl phosphate => Thiamine monophosphate; enzyme: Thiamine-phosphate synthase; found in 1 microbe, among them Escherichia coli; source PathBank
GDP-4-dehydro-6-deoxy-α-D-mannose => GDP-β-L-fucose; enzyme: GDP-L-fucose synthase; found in 1 microbe, among them Escherichia coli; source PathBank
Acetyl-CoA => Coenzyme A; enzyme: 3-oxoacyl-[acyl-carrier-protein] synthase 3; found in 1 microbe, among them Escherichia coli; source PathBank
L-Serine => Enterobactin; enzyme: Enterobactin synthase component B; found in 1 microbe, among them Escherichia coli; source PathBank